6-methoxypodophyllotoxin biosynthesis

6 reactions in ModelSEED biochemistry, ordered through shared intermediates.

1. unnamed reaction (rxn41267): O2 + 2-Oxoglutarate + Dihydroanhydropodorhizol => H2O + CO2 + Succinate + Deoxypodophyllotoxin. EC 1.14.20.8
2. RXN-8735.c (rxn25113): NADPH + O2 + H+ + Deoxypodophyllotoxin => H2O + NADP + beta-peltatin. EC 1.14.13.-
3. RXN-8736.c (rxn25114): S-Adenosyl-L-methionine + beta-peltatin <=> S-Adenosyl-homocysteine + H+ + beta-Peltatin A methyl ether. EC 2.1.1.-
4. RXN-8738.c (rxn25116): O2 + 2 H+ + beta-Peltatin A methyl ether => H2O + 6-methoxypodophyllotoxin. EC 1.-.-.-
5. unnamed reaction (rxn41836): O2 + beta-Peltatin A methyl ether + Donor-H2 <=> H2O + Acceptor + 6-methoxypodophyllotoxin
6. unnamed reaction (rxn46660): O2 + Deoxypodophyllotoxin + Reduced flavin <=> H2O + H+ + Flavin + beta-peltatin

Classes: Lignan Biosynthesis; Phenylpropanoid Derivative Biosynthesis; Secondary Metabolite Biosynthesis